2 leukotriene A4 + O2 + 2 H2O = 2 lipoxin B4
Rhea reaction RHEA:48588

Left side:
- 2 x leukotriene A4 [leukotriene A4(1−)]: CHEBI:57463; formula C20H29O3, charge -1; SMILES CCCCC/C=C\C/C=C\C=C\C=C\[C@@H]1O[C@H]1CCCC(=O)[O-]
- 2 x H2O [water]: CHEBI:15377; formula H2O, charge 0; SMILES O
- O2 [dioxygen]: CHEBI:15379; formula O2, charge 0; SMILES O=O
Right side:
- 2 x lipoxin B4 [lipoxin B4(1−)]: CHEBI:67031; formula C20H31O5, charge -1; SMILES CCCCC[C@H](O)[C@H](O)/C=C/C=C/C=C\C=C\[C@@H](O)CCCC(=O)[O-]
Reaction SMILES (left to right): CCCCC/C=C\C/C=C\C=C\C=C\[C@@H]1O[C@H]1CCCC(=O)[O-].CCCCC/C=C\C/C=C\C=C\C=C\[C@@H]1O[C@H]1CCCC(=O)[O-].O=O.[H]O[H].[H]O[H]>>CCCCC[C@H](O)[C@H](O)/C=C/C=C/C=C\C=C\[C@@H](O)CCCC(=O)[O-].CCCCC[C@H](O)[C@H](O)/C=C/C=C/C=C\C=C\[C@@H](O)CCCC(=O)[O-]
Status: approved, chemically balanced.
Cross-references: Reactome R-HSA-9916401.1

Enzymes curated in Swiss-Prot (3 proteins, 3 organisms):
- Homo sapiens (Human): ALOX12, Polyunsaturated fatty acid lipoxygenase ALOX12 (P18054; physiological direction left-to-right; experimental; PMID:8250832)
- Rattus norvegicus (Rat): Alox12, Polyunsaturated fatty acid lipoxygenase ALOX12 (F1LQ70; experimental; PMID:23382512)
- Mus musculus (Mouse): Alox12, Polyunsaturated fatty acid lipoxygenase ALOX12 (P39655; by similarity)

Literature: PMID:8250832
